Pathway: CMP-3-deoxy-D-manno-octulosonate biosynthesis
Organism: Geobacter sp. (strain M21)

Class: Nucleotide-sugar biosynthesis

Sub-pathway: CMP-3-deoxy-D-manno-octulosonate from 3-deoxy-D-manno-octulosonate and CTP
Step 1 of 1: 3-deoxy-manno-octulosonate cytidylyltransferase, gene kdsB (GM21_2614), UniProt C6E0M8, EC 2.7.7.38
  3-deoxy-alpha-D-manno-oct-2-ulosonate + CTP = CMP-3-deoxy-beta-D-manno-octulosonate + diphosphate [RHEA:23448]
  Location: Cytoplasm
  Evidence for the pathway: by sequence model
